# microRNA 125
KEGG ortholog K16993
Symbol: MIR125

Pathways:
* MicroRNAs in cancer (map05206)

Functional classification:
* KEGG Orthology (KO) > Brite Hierarchies > Protein families: signaling and cellular processes > Exosome
* KEGG Orthology (KO) > Brite Hierarchies > RNA family > Non-coding RNAs
* Exosome > Exosomal RNA > Exosomal RNA of breast milk
* Non-coding RNAs > Other eukaryotic RNA > Micro RNA

Genes in model organisms:
* Homo sapiens (human): MIR125A, MIR125B1, MIR125B2
* Mus musculus (house mouse): Mir125a, Mir125b-1, Mir125b-2
* Drosophila melanogaster (fruit fly): mir-125
* Rattus norvegicus (rat): Mir125b2, Mir125b1, Mir125a, Mir3588
* Danio rerio (zebrafish): mir125a-1, mir125a-2, mir125b-1, mir125b-2, mir125b-3, mir125c

References:
* Sun YM et al. Diverse functions of miR-125 family in different cell contexts. J Hematol Oncol 6:6 (2013) doi:10.1186/1756-8722-6-6
